Curated chemical-gene interactions, Comparative Toxicogenomics Database
Organism: organism not stated

Effects on cell and tissue processes:
- Butylated Hydroxytoluene inhibits the reaction [[the compound co-treated with Choline deficiency] results in increased membrane lipid catabolic process] (PMID 3554467)
- Diethylhexyl Phthalate inhibits the reaction [[the compound co-treated with Choline deficiency] results in increased membrane lipid catabolic process] (PMID 3554467)
- [the compound co-treated with Choline deficiency] results in increased membrane lipid catabolic process (PMID 3554467)
- pirinixil inhibits the reaction [[the compound co-treated with Choline deficiency] results in increased membrane lipid catabolic process] (PMID 3554467)

Compound: Fatty Acids, Unsaturated (MeSH D005231)
